Peptidoglycan biosynthesis in Coxiella burnetii (strain RSA 331 / Henzerling II)

Class: Cell wall biogenesis

Member: D-alanine--D-alanine ligase, gene ddl (COXBURSA331_A1490), UniProt A9N8L3, EC 6.3.2.4
  2 D-alanine + ATP = D-alanyl-D-alanine + ADP + phosphate + H(+) [RHEA:11224]
  Cofactors: Mg(2+), Mn(2+)
  Location: Cytoplasm
  Function: Cell wall formation.
  Evidence for the pathway: by sequence model
Member: Phospho-N-acetylmuramoyl-pentapeptide-transferase, gene mraY (COXBURSA331_A0216), UniProt A9NA35, EC 2.7.8.13
  UDP-N-acetyl-alpha-D-muramoyl-L-alanyl-gamma-D-glutamyl-meso-2,6-diaminopimeloyl-D-alanyl-D-alanine + di-trans,octa-cis-undecaprenyl phosphate = di-trans,octa-cis-undecaprenyl diphospho-N-acetyl-alpha-D-muramoyl-L-alanyl-D-glutamyl-meso-2,6-diaminopimeloyl-D-alanyl-D-alanine + UMP [RHEA:28386]
  Cofactors: Mg(2+)
  Location: Cell inner membrane; Multi-pass membrane protein
  Function: Catalyzes the initial step of the lipid cycle reactions in the biosynthesis of the cell wall peptidoglycan: transfers peptidoglycan precursor phospho-MurNAc-pentapeptide from UDP-MurNAc-pentapeptide onto the lipid carrier undecaprenyl phosphate, yielding undecaprenyl-pyrophosphoryl-MurNAc-pentapeptide, known as lipid I.
  Evidence for the pathway: by sequence model
Member: UDP-N-acetylglucosamine 1-carboxyvinyltransferase, gene murA (COXBURSA331_A1201), UniProt A9NDE8, EC 2.5.1.7
  phosphoenolpyruvate + UDP-N-acetyl-alpha-D-glucosamine = UDP-N-acetyl-3-O-(1-carboxyvinyl)-alpha-D-glucosamine + phosphate [RHEA:18681]
  Location: Cytoplasm
  Function: Cell wall formation. Adds enolpyruvyl to UDP-N-acetylglucosamine.
  Evidence for the pathway: by sequence model
Member: UDP-N-acetylenolpyruvoylglucosamine reductase, gene murB (COXBURSA331_A0226), UniProt A9NA46, EC 1.3.1.98
  UDP-N-acetyl-alpha-D-muramate + NADP(+) = UDP-N-acetyl-3-O-(1-carboxyvinyl)-alpha-D-glucosamine + NADPH + H(+) [RHEA:12248]
  Cofactors: FAD
  Location: Cytoplasm
  Evidence for the pathway: by sequence model
Member: UDP-N-acetylmuramate--L-alanine ligase, gene murC (COXBURSA331_A0225), UniProt A9NA45, EC 6.3.2.8
  UDP-N-acetyl-alpha-D-muramate + L-alanine + ATP = UDP-N-acetyl-alpha-D-muramoyl-L-alanine + ADP + phosphate + H(+) [RHEA:23372]
  Location: Cytoplasm
  Function: Cell wall formation.
  Evidence for the pathway: by sequence model
Member: UDP-N-acetylmuramoylalanine--D-glutamate ligase, gene murD (COXBURSA331_A0221), UniProt A9NA40, EC 6.3.2.9
  UDP-N-acetyl-alpha-D-muramoyl-L-alanine + D-glutamate + ATP = UDP-N-acetyl-alpha-D-muramoyl-L-alanyl-D-glutamate + ADP + phosphate + H(+) [RHEA:16429]
  Location: Cytoplasm
  Evidence for the pathway: by sequence model
Member: UDP-N-acetylglucosamine--N-acetylmuramyl-(pentapeptide) pyrophosphoryl-undecaprenol N-acetylglucosamine transferase, gene murG (COXBURSA331_A0224), UniProt A9NA44, EC 2.4.1.227
  di-trans,octa-cis-undecaprenyl diphospho-N-acetyl-alpha-D-muramoyl-L-alanyl-D-glutamyl-meso-2,6-diaminopimeloyl-D-alanyl-D-alanine + UDP-N-acetyl-alpha-D-glucosamine = di-trans,octa-cis-undecaprenyl diphospho-[N-acetyl-alpha-D-glucosaminyl-(1->4)]-N-acetyl-alpha-D-muramoyl-L-alanyl-D-glutamyl-meso-2,6-diaminopimeloyl-D-alanyl-D-alanine + UDP + H(+) [RHEA:31227]
  Location: Cell inner membrane; Peripheral membrane protein; Cytoplasmic side
  Evidence for the pathway: by sequence model
